deoR regulon
Bacillus subtilis subsp. subtilis str. 168, Abasy Atlas

Regulator gene: BSU39430, transcriptional regulator of pyrmidine deoxyribonucleosides degradation (DeoR-dR5P)

Repressed targets (3):
- nupC (BSU39410), pyrimidine nucleoside transport protein: weak evidence
- deoC (BSU39420), deoxyribose-phosphate aldolase: weak evidence
- pdp (BSU39400), pyrimidine-nucleoside phosphorylase: weak evidence
